MNXR167938: reaction in the MetaNetX namespace

Reaction: hexadecanoate (MNXM108) + 2-(9Z-octadecenoyl)-3-octadecanoyl-sn-glycerol (MNXM146884) + H(+) (MNXM1) = 1-hexadecanoyl-2-(9Z)-octadecenoyl-3-octadecanoyl-sn-glycerol (MNXM133746) + H2O (WATER)
Mass and charge balanced.
Compounds:
- hexadecanoate (MNXM108; chebi:7896), C16H31O2, charge -1, SMILES CCCCCCCCCCCCCCCC(=O)[O-]
- 2-(9Z-octadecenoyl)-3-octadecanoyl-sn-glycerol (MNXM146884; chebi:75558), C39H74O5, charge 0, SMILES CCCCCCCC/C=C\CCCCCCCC(=O)O[C@H](CO)COC(=O)CCCCCCCCCCCCCCCCC
- H(+) (MNXM1; mnx:PROTON), H, charge 1, SMILES [H+]
- 1-hexadecanoyl-2-(9Z)-octadecenoyl-3-octadecanoyl-sn-glycerol (MNXM133746; chebi:77623), C55H104O6, charge 0, SMILES CCCCCCCC/C=C\CCCCCCCC(=O)O[C@H](COC(=O)CCCCCCCCCCCCCCC)COC(=O)CCCCCCCCCCCCCCCCC
- H2O (WATER; mnx:WATER), H2O, charge 0, SMILES [H]O[H]

The same reaction in each source database:
- Rhea 41107: 1-hexadecanoyl-2-(9Z)-octadecenoyl-3-octadecanoyl-sn-glycerol + H2O = 2-(9Z-octadecenoyl)-3-octadecanoyl-sn-glycerol + hexadecanoate + H(+)
